# V-type proton ATPase subunit G 1 (gene ATP6V1G1, UniProt P79251, BMDBP00758)

Organism: Bos taurus
Type: enzyme
General function: Involved in proton transport
Specific function: Catalytic subunit of the peripheral V1 complex of vacuolar ATPase (V-ATPase). V-ATPase is responsible for acidifying a variety of intracellular compartments in eukaryotic cells. In aerobic conditions, involved in intracellular iron homeostasis, thus triggering the activity of Fe(2+) prolyl hydroxylase (PHD) enzymes, and leading to HIF1A hydroxylation and subsequent proteasomal degradation (By similarity).

## Associated metabolites
Hydrogen